SIK1: pathway-derived functional interactions
Reactome functional interaction network. Organism: Homo sapiens.

- SIK1 acts on [activation] CRTC2, TP53.
- SIK1 inhibits (-) and is acted on by [activation, inhibition] CREB1, CREBBP, CRTC1, KMT2A, NPAS2, RBM4.
- SIK1 is acted on by [activation] BMAL1, CAB39, CLOCK, STK11, STRADA, STRADB.
- SIK1 is acted on by [expression control] E2F1, NR3C1, SMARCA4.
- SIK1 is functionally linked, without direction, to [same complex, shared input] SFN, YWHAB, YWHAE, YWHAG, YWHAH, YWHAQ, YWHAZ.
- SIK1 is functionally linked, without direction, to [same reaction] BHLHE40, CIPC, CREM.